MNXR204097: reaction in the MetaNetX namespace

Reaction: Acetyl-ACP + malonate = Malonyl-[acyl-carrier protein] + acetate
Not balanced or not checked.
Compounds:
- Acetyl-ACP (MNXM1563880; vmhM:acACP), C2H3OS*, charge 0, SMILES [*]SC(C)=O
- malonate (MNXM730881; chebi:15792), C3H2O4, charge -2, SMILES O=C([O-])CC(=O)[O-]
- Malonyl-[acyl-carrier protein] (MNXM1564024; vmhM:malACP), C3H3O3S*, charge 0, SMILES [*]SC(=O)CC(=O)O
- acetate (MNXM26; chebi:30089), C2H3O2, charge -1, SMILES CC(=O)[O-]

The same reaction in each source database:
- VMH ACACPT: Malonate + Acetyl-ACP => Acetate + Malonyl-[acyl-carrier protein]
